PAK4
Organism: Homo sapiens
Modification: phosphorylation
Protein name: Serine/threonine-protein kinase PAK 4

Substrates and sites (the sources may list a subunit or partner of the modifying enzyme):
ARHGEF2: Ser143 [dbPTM; PMID 15827085]; Ser885 [PhosphoSite]; Ser886 [HPRD, PhosphoSite, phosphoELM]; Ser896 [dbPTM; PMID 15827085]
CTNNB1: Ser675 [HPRD, PhosphoSite, REACH, SIGNOR, Sparser, phosphoELM; PMID 22173096, 23543898, 25335797, 25560280, 26068882, 28007610, 29207896, 29330094, 29399291, 30755582, 30897078, 33914026]
ESR1: Ser305 [PhosphoSite, RLIMS-P, SIGNOR, Sparser; PMID 26554417, 30177834]
FH: Ser46 [PhosphoSite, REACH, SIGNOR, Sparser; PMID 30683654]
ITGB1BP1: Ser10 [PhosphoSite, REACH, Sparser; PMID 32005669]
ITGB5: Ser759 [PhosphoSite, REACH, RLIMS-P, SIGNOR, Sparser; PMID 20507994, 28007610]; Ser762 [PhosphoSite, REACH, SIGNOR, Sparser; PMID 20507994, 28007610]
LIMK1: Thr508 [PhosphoSite, REACH, RLIMS-P, Sparser; PMID 16641196, 28007610, 32331276]
MZF1: Ser27 [PhosphoSite, SIGNOR; PMID 30622337]
NFE2L2: Thr369 [SIGNOR, Sparser; PMID 35108418]
PACSIN1: Ser346 [SIGNOR; PMID 22371566]
PAK4: Ser99 [HPRD, KEA, PhosphoSite, phosphoELM; PMID 17192257]; Ser104 [HPRD, KEA, PhosphoSite, phosphoELM; PMID 17192257, 18691976]; Ser105 [HPRD, KEA; PMID 17192257, 18691976]; Ser126 [KEA; PMID 17192257]; Ser138 [HPRD, KEA; PMID 17192257, 18691976, 20068231]; Ser148 [HPRD, KEA, PhosphoSite, phosphoELM; PMID 17192257, 18691976, 19651622, 20068231]; Ser167 [HPRD, KEA, PhosphoSite, phosphoELM; PMID 17192257, 18691976]; Ser181 [HPRD, KEA, PhosphoSite, phosphoELM; PMID 17322306, 18452278, 18669648, 18691976, 18707149, 19651622, 20068231, 17192257]; Thr207 [HPRD, KEA, PhosphoSite, phosphoELM; PMID 17192257, 18212344, 18691976]; Ser258 [HPRD, KEA, PhosphoSite; PMID 17192257, 18691976]; Ser291 [HPRD, KEA, PhosphoSite, phosphoELM; PMID 17192257, 18691976, 20068231]; Ser309 [KEA; PMID 17192257]; Thr313 [KEA; PMID 17192257]; Thr325 [HPRD, KEA; PMID 17192257, 18669648, 18691976, 20068231]; Ser474 [HPRD, KEA, PhosphoSite, RLIMS-P, SIGNOR, Sparser, phosphoELM; PMID 15345747, 11668177, 20926745, 26598620, 30206161]; Thr478 [HPRD, KEA, PhosphoSite, phosphoELM; PMID 17192257, 18669648, 18691976, 20068231]
PXN: Ser272 [PhosphoSite, REACH, SIGNOR, Sparser; PMID 20406887, 26598620]
RAN: Ser135 [HPRD, PhosphoSite, REACH, SIGNOR; PMID 20805321, 22960742, 23162738]
RUNX1: Thr207 [PhosphoSite, Sparser; PMID 32549768]
SNAI2: Ser158 [PhosphoSite, RLIMS-P, SIGNOR; PMID 29849120]; Ser254 [PhosphoSite, SIGNOR; PMID 29849120]
STMN2: Ser50 [PhosphoSite, Sparser; PMID 32549768]
TH: Ser71 [PhosphoSite]
TP53: Ser215 [PhosphoSite, REACH, RLIMS-P, Sparser; PMID 27496712]
WASL: Ser484 [PhosphoSite, REACH; PMID 29100370]; Ser485 [PhosphoSite, REACH; PMID 29100370]